CRK (Homo sapiens): relations recorded in Comparative Toxicogenomics Database
Pathway Commons computed the links between genes from records about chemicals. Many just mean that two genes share a chemical or a treatment in the cited papers.

CRK has its expression controlled by FGF2 [PMID 37664457]; INS [PMID 28628672]; PPARA [PMID 19710929].
CRK is affected by 3-isobutyl-1-methyl-7H-xanthine [PMID 28628672]; CGP 52608 [PMID 28238834]; Copper [PMID 30911355]; FR900359 [PMID 37730182]; L-methionine [PMID 17116298]; Nor-9-carboxy-delta9-THC [PMID 30521419]; antimycin A [PMID 33512557]; benzene [PMID 15929907]; benzo[a]pyrene [PMID 24464499, 27901495]; benzo[a]pyrene diol epoxide I [PMID 19150397, 20018196]; bisphenol F [PMID 28628672]; cadmium atom [PMID 35301059]; caffeine [PMID 35688186]; chelator [PMID 30911355]; cisplatin [PMID 21858171]; copper(II) sulfate [PMID 19549813]; deguelin [PMID 33512557]; dexamethasone [PMID 28628672]; homocysteine [PMID 17116298]; indometacin [PMID 28628672]; ivermectin [PMID 32959892]; paracetamol [PMID 15800402, 22230336]; pirinixic acid [PMID 19710929]; piroxicam [PMID 21858171]; pyrimidifen [PMID 33512557].
CRK is affected by rotenone [PMID 33512557]; valproic acid [PMID 23179753].
CRK is in a complex with RORA.